Relations of Homo sapiens UNC93B1 in Comparative Toxicogenomics Database, through Pathway Commons
Pathway Commons computed the links between genes from records about chemicals. Many just mean that two genes share a chemical or a treatment in the cited papers.

UNC93B1 has its expression controlled by INS [PMID 28628672]; PPARA [PMID 19710929].
UNC93B1 is affected by 3-isobutyl-1-methyl-7H-xanthine [PMID 28628672]; FR900359 [PMID 37730182]; N(alpha)-methyl-L-tryptophan [PMID 31054353]; all-trans-retinoic acid [PMID 33167477]; bisphenol A [PMID 28628672, 29275510, 30951980]; bisphenol F [PMID 28628672]; bortezomib [PMID 20977926]; cadmium atom [PMID 24376830]; cisplatin [PMID 27392435]; dexamethasone [PMID 28628672]; indometacin [PMID 28628672]; nickel atom [PMID 14575637, 23195993]; niclosamide [PMID 36318118]; perfluorooctanoic acid [PMID 26879310]; pirinixic acid [PMID 19710929]; temozolomide [PMID 31758290]; trichostatin A [PMID 14575637]; urethane [PMID 28818685]; valproic acid [PMID 29154799].